Relations of Homo sapiens SEC14L2 in Comparative Toxicogenomics Database, through Pathway Commons
Pathway Commons computed the links between genes from records about chemicals. Many just mean that two genes share a chemical or a treatment in the cited papers.

SEC14L2 has its expression controlled by NOG [PMID 27188386]; PPARA [PMID 19710929]; TGFB1 [PMID 30165855].
SEC14L2 is affected by 1,8-cineole [PMID 31393563]; 17beta-estradiol [PMID 30165855, 31614463]; 4-terpineol [PMID 31393563]; BKM120 [PMID 36139627]; Lactic Acid [PMID 30851411]; aflatoxin B1 [PMID 30157460]; all-trans-retinoic acid [PMID 33167477]; alpha-terpineol [PMID 31393563]; aristolochic acid A [PMID 33212167]; benzo[a]pyrene [PMID 17879257, 20106945, 27901495]; bisphenol A [PMID 25181051, 29275510]; calcitriol [PMID 21592394]; cisplatin [PMID 27392435]; crocidolite asbestos [PMID 17331233]; cyclosporin A [PMID 20106945, 23308384]; dicrotophos [PMID 28302478]; dorsomorphin [PMID 27188386]; flutamide [PMID 31393563]; gamma-terpinene [PMID 31393563]; ivermectin [PMID 32959892]; limonene [PMID 31393563]; linalool [PMID 31393563]; linalyl acetate [PMID 31393563]; methyl methanesulfonate [PMID 23649840]; perfluorononanoic acid [PMID 32588087].
SEC14L2 is affected by pirinixic acid [PMID 19710929]; potassium chromate [PMID 22714537]; progesterone [PMID 21795739]; sotorasib [PMID 36139627]; tea tree oil [PMID 31393563]; testosterone [PMID 21592394, 31393563]; trametinib [PMID 36139627]; valproic acid [PMID 23179753, 26272509, 27188386].